Pathway: L-methionine biosynthesis via salvage pathway
Organism: Shewanella amazonensis (strain ATCC BAA-1098 / SB2B)

Class: Amino-acid biosynthesis

Sub-pathway: S-methyl-5-thio-alpha-D-ribose 1-phosphate from S-methyl-5'-thioadenosine (hydrolase route)
Step 1 of 2: 5'-methylthioadenosine/S-adenosylhomocysteine nucleosidase, gene mtnN (Sama_0855), UniProt A1S3V6, EC 3.2.2.9
  S-adenosyl-L-homocysteine + H2O = S-(5-deoxy-D-ribos-5-yl)-L-homocysteine + adenine [RHEA:17805]
  S-methyl-5'-thioadenosine + H2O = 5-(methylsulfanyl)-D-ribose + adenine [RHEA:13617]
  5'-deoxyadenosine + H2O => 5-deoxy-D-ribose + adenine [RHEA:29859]
  Function: Catalyzes the irreversible cleavage of the glycosidic bond in both 5'-methylthioadenosine (MTA) and S-adenosylhomocysteine (SAH/AdoHcy) to adenine and the corresponding thioribose, 5'-methylthioribose and S-ribosylhomocysteine, respectively. Also cleaves 5'-deoxyadenosine, a toxic by-product of radical S-adenosylmethionine (SAM) enzymes, into 5-deoxyribose and adenine.
  Evidence for the pathway: by sequence model

Sub-pathway: L-methionine from S-methyl-5-thio-alpha-D-ribose 1-phosphate
Step 3 of 6: Enolase-phosphatase E1, gene mtnC (Sama_0074), UniProt A1S1N0, EC 3.1.3.77
  5-methylsulfanyl-2,3-dioxopentyl phosphate + H2O = 1,2-dihydroxy-5-(methylsulfanyl)pent-1-en-3-one + phosphate [RHEA:21700]
  Cofactors: Mg(2+)
  Function: Bifunctional enzyme that catalyzes the enolization of 2,3-diketo-5-methylthiopentyl-1-phosphate (DK-MTP-1-P) into the intermediate 2-hydroxy-3-keto-5-methylthiopentenyl-1-phosphate (HK-MTPenyl-1-P), which is then dephosphorylated to form the acireductone 1,2-dihydroxy-3-keto-5-methylthiopentene (DHK-MTPene).
  Evidence for the pathway: by sequence model
Step 4 of 6: Enolase-phosphatase E1, gene mtnC (Sama_0074), UniProt A1S1N0, EC 3.1.3.77
  5-methylsulfanyl-2,3-dioxopentyl phosphate + H2O = 1,2-dihydroxy-5-(methylsulfanyl)pent-1-en-3-one + phosphate [RHEA:21700]
  Cofactors: Mg(2+)
  Evidence for the pathway: by sequence model
